Automatic matches of the figure's words to Homo sapiens gene names (unchecked): GOT2, ASNS, IDH2, GLS2, GLUD1, GPT2, PPAT, CP, IDH1

Caption: Glutamine enters through several plasma membrane glutamine transporters and is then utilized in the cytosol in processes such as the biosynthesis of nucleotides, asparagine, and UDP-GlcNAc. For glutaminolysis, glutamine is transported into the mitochondrial matrix through the SLC1A5 variant and subsequently converted to glutamate by GLS. Next, GLUD1 or several aminotransferases catalyze the deamidation of glutamate, producing α-KG. Glutamine-derived α-KG supplies metabolites for the TCA cycle and fuels the generation of 2-HG under conditions of IDH2 mutation or hypoxia. Citrate derived from glutamine via reductive carboxylation supports fatty acid synthesis under conditions of hypoxia or HIF-2α transcription factor stabilization. Glutamine-derived α-KG also activates the mTORC1 pathway. Α-KG and 2-HG affect epigenetic modification through α-KG-dependent dioxygenases. Gln glutamine, Glu glutamate, Asn asparagine, Cys cystine, Asp aspartate, αKG α-ketoglutarate, PRA 5-phosphoribosyl-1-amine, CP carbamoyl phosphate, GFAT glutamine-fructose-6-phosphate transaminase, ASNS asparagine synthetase, PPAT phosphoribosyl pyrophosphate amidotransferase, CPS carbamoyl phosphate synthetase, GLS glutaminase, GLUD glutamate dehydrogenase, GOT glutamic-oxaloacetic transaminase, GPT glutamic-pyruvate transaminase, IDH isocitrate dehydrogenase, 2-HG 2-hydroxyglutarate, Me methylation.
Paper: Glutamine reliance in cell metabolism. Hee Chan Yoo, et al. Exp Mol Med. 2020 Sep;52(9):1496-1516. PMC8080614, F1
Pathway figure: Glutamine metabolic pathways
